miR-106b serves as a critical regulator of tumor growth and metastasis in Osteosarcoma by modulating key cell cycle checkpoints and apoptotic pathways
The Double Life of microRNAs in Bone Sarcomas: Oncogenic Drivers and Tumor Suppressors. Stefano Zoroddu, et al. Int J Mol Sci. 2025 May;26(10). PMC12112630, F4

miR-106b serves as a critical regulator of tumor growth and metastasis in Osteosarcoma by modulating key cell cycle checkpoints and apoptotic pathways. By targeting cyclin-dependent kinase inhibitors such as p21 and p27, miR-106b facilitates the G1/S transition, leading to uncontrolled cell proliferation. Additionally, its role in promoting invasive behavior is linked to advanced disease stages, including extensive lung metastases. miR-106b also contributes to chemotherapy resistance by altering apoptotic signaling, particularly through the regulation of BCL-2 family proteins, thereby preventing programmed cell death

Text mining of the figure suggests these Homo sapiens genes: MIR106B, CDKN1A, TCEAL1, NSG1, H3P16, IFI27, PSMD9, ZNRD2, DCTN6, TMED7, H3P23, CCNA1, CCNA2, CCNB1, CCNB2, CCNB3, CCNE1, CCNE2, CCND1, CCND2, CCND3, BCL2, MCL1, WARS1, SEMA6A
